# hsa-miR-3619-5p

Organism: Homo sapiens
Source: miRTarBase
Content: experimentally tested microRNA to target interactions; genes are those of the organism named

Repressed targets with strong evidence (4):
- HCP5 (HLA complex P5): Luciferase reporter assay, qRT-PCR, Western blotting (site CCCGAACCCUCCUCCUGCUGU); Luciferase reporter assay, qRT-PCR, Western blotting; PMID 33693951, 32300102
- PLD2 (phospholipase D2): Immunofluorescence, Luciferase reporter assay, Western blot; PMID 26787840
- HDAC9 (histone deacetylase 9): Luciferase reporter assay, qRT-PCR, Western blotting (site GUUCUUUGUCAGGUUCCUGCUGU); PMID 33693951
- PPARGC1A (PPARG coactivator 1 alpha): Luciferase reporter assay, Western blotting, Immunoprecipitaion (IP), Immunohistochemistry (IHC), qRT-PCR, Flow cytometry; PMID 32300102, 33718276

Weak evidence from CLASH, PMID 23622248 (3):
- GANAB (glucosidase II alpha subunit)
- MFN2 (mitofusin 2)
- PRDX4 (peroxiredoxin 4)

Weak evidence from HITS-CLIP, PMID 19536157 (11):
DKK3, HOMER2, INSIG1, LDLRAD4, MED23, NCAN, PIGQ, SLC39A11, TFAP2C, TMED9, ZBTB8B

Weak evidence from HITS-CLIP, PMID 23313552 (5):
ASH1L, FLOT2, GDPD5, NAP1L4, TMEM248

Weak evidence from HITS-CLIP, PMID 23824327 (8):
- KLHL27 (kelch like family member 27)
- ZBTB10 (zinc finger and BTB domain containing 10)
- JAG2 (jagged canonical Notch ligand 2)
- ABCC12 (ATP binding cassette subfamily C member 12)
- RASSF4 (Ras association domain family member 4)
- FOXI2 (forkhead box I2)
- ADRA2B (adrenoceptor alpha 2B)
- SUGT1 (SGT1 assembly cochaperone of MIS12 kinetochore complex)

Weak evidence from HITS-CLIP, PMID 28735896 (1):
- ARHGAP19-SLIT1 (ARHGAP19-SLIT1 readthrough (NMD candidate))

Weak evidence from PAR-CLIP, PMID 20371350 (8):
- ERGIC2 (ERGIC and golgi 2)
- VAV2 (vav guanine nucleotide exchange factor 2)
- SCAMP4 (secretory carrier membrane protein 4)
- RPL7L1 (ribosomal protein L7 like 1)
- AHNAK2 (AHNAK nucleoprotein 2)
- POLQ (DNA polymerase theta)
- SMDT1 (single-pass membrane protein with aspartate rich tail 1)
- TRIM29 (tripartite motif containing 29)

Weak evidence from PAR-CLIP, PMID 21572407 (8):
NPTN, WDR81, ENTPD1, PHLPP2, RLIM, LIN7C, CRKL, HIGD1A

Weak evidence from PAR-CLIP, PMID 22012620 (3):
- BANP (BTG3 associated nuclear protein)
- CNNM2 (cyclin and CBS domain divalent metal cation transport mediator 2)
- MPDU1 (mannose-P-dolichol utilization defect 1)

Weak evidence from PAR-CLIP, PMID 22100165 (5):
- PCBD2 (pterin-4 alpha-carbinolamine dehydratase 2)
- CPEB4 (cytoplasmic polyadenylation element binding protein 4)
- CPSF2 (cleavage and polyadenylation specific factor 2)
- TNFSF15 (TNF superfamily member 15)
- CYRIB (CYFIP related Rac1 interactor B)

Weak evidence from PAR-CLIP, PMID 22291592 (1):
CD180

Weak evidence from PAR-CLIP, PMID 23446348 (10):
NUFIP2, KLHL15, LUZP1, PIM1, BTBD19, ZNF417, CNIH1, PAFAH1B2, BCL2L13, CDK6

Weak evidence from PAR-CLIP, PMID 23592263 (53):
- HDGF (heparin binding growth factor)
- KLF16 (KLF transcription factor 16)
- AMER1 (APC membrane recruitment protein 1)
- KMT5A (lysine methyltransferase 5A)
- ZBTB33 (zinc finger and BTB domain containing 33)
- PABPN1 (poly(A) binding protein nuclear 1)
- C9orf78 (chromosome 9 open reading frame 78)
- ARMH3 (armadillo like helical domain containing 3)
- STX6 (syntaxin 6)
- TFAP2A (transcription factor AP-2 alpha)
- ERC1 (ELKS/RAB6-interacting/CAST family member 1)
- TBPL1 (TATA-box binding protein like 1)
- TNFSF9 (TNF superfamily member 9)
- RUBCN (rubicon autophagy regulator)
- PEDS1 (plasmanylethanolamine desaturase 1)
- SHOC2 (SHOC2 leucine rich repeat scaffold protein)
- AOPEP (aminopeptidase O (putative))
- BCL2L2-PABPN1 (BCL2L2-PABPN1 readthrough)
- ARL8B (ARF like GTPase 8B)
- ZNF641 (zinc finger protein 641)
- FGFR4 (fibroblast growth factor receptor 4)
- TPM3 (tropomyosin 3)
- SIK1 (salt inducible kinase 1)
- KCTD15 (potassium channel tetramerization domain containing 15)
- CS (citrate synthase)
- ABCC6 (ATP binding cassette subfamily C member 6)
- LDB1 (LIM domain binding 1)
- SFMBT2 (Scm like with four mbt domains 2)
- CASKIN1 (CASK interacting protein 1)
- SH3BP4 (SH3 domain binding protein 4)
- NFIC (nuclear factor I C)
- MTHFD2 (methylenetetrahydrofolate dehydrogenase (NADP+ dependent) 2, methenyltetrahydrofolate cyclohydrolase)
- LAMA4 (laminin subunit alpha 4)
- CALU (calumenin)
- BACC1 (BPTF associated chromatin complex component 1)
- GABARAP (GABA type A receptor-associated protein)
- PCGF3 (polycomb group ring finger 3)
- HEYL (hes related family bHLH transcription factor with YRPW motif like)
- LRTM2 (leucine rich repeat transmembrane protein 2)
- PARS2 (prolyl-tRNA synthetase 2, mitochondrial)
- PPM1L (protein phosphatase, Mg2+/Mn2+ dependent 1L)
- GNAL (G protein subunit alpha L)
- TRAF1 (TNF receptor associated factor 1)
- TAF1D (TATA-box binding protein associated factor, RNA polymerase I subunit D)
- AGO2 (argonaute RISC catalytic component 2)
- PNPLA6 (patatin like domain 6, lysophospholipase)
- UBE2V1 (ubiquitin conjugating enzyme E2 V1)
- SOCS5 (suppressor of cytokine signaling 5)
- PEDS1-UBE2V1 (PEDS1-UBE2V1 readthrough)
- TSEN54 (tRNA splicing endonuclease subunit 54)
- FSCN1 (fascin actin-bundling protein 1)
- BCAM (basal cell adhesion molecule (Lutheran blood group))
- CDC42SE1 (CDC42 small effector 1)

Weak evidence from PAR-CLIP, PMID 23708386 (1):
ZNRF1

Weak evidence from PAR-CLIP, PMID 24398324 (1):
NCOA3

Weak evidence from PAR-CLIP, PMID 26701625 (27):
- AP2B1 (adaptor related protein complex 2 subunit beta 1)
- AP3M1 (adaptor related protein complex 3 subunit mu 1)
- CLEC2D (C-type lectin domain family 2 member D)
- ELFN2 (extracellular leucine rich repeat and fibronectin type III domain containing 2)
- FGFR1 (fibroblast growth factor receptor 1)
- FZR1 (fizzy and cell division cycle 20 related 1)
- GMEB2 (glucocorticoid modulatory element binding protein 2)
- HSP90AB1 (heat shock protein 90 alpha family class B member 1)
- KCNK5 (potassium two pore domain channel subfamily K member 5)
- KMT2B (lysine methyltransferase 2B)
- MAP2K3 (mitogen-activated protein kinase kinase 3)
- PDXK (pyridoxal kinase)
- PGAM4 (phosphoglycerate mutase family member 4)
- PPP6R3 (protein phosphatase 6 regulatory subunit 3)
- PRR14L (proline rich 14 like)
- RAB1B (RAB1B, member RAS oncogene family)
- RUSF1 (RUS family member 1)
- SCN4B (sodium voltage-gated channel beta subunit 4)
- SLC7A5 (solute carrier family 7 member 5)
- SLIT3 (slit guidance ligand 3)
- SPEN (spen family transcriptional repressor)
- SRD5A3 (steroid 5 alpha-reductase 3)
- STK10 (serine/threonine kinase 10)
- TRAF7 (TNF receptor associated factor 7)
- VASP (vasodilator stimulated phosphoprotein)
- WASF2 (WASP family member 2)
- WSB2 (WD repeat and SOCS box containing 2)

Weak evidence from PAR-CLIP, PMID 27292025 (4):
- NDUFAF3 (NADH:ubiquinone oxidoreductase complex assembly factor 3)
- MIEF2 (mitochondrial elongation factor 2)
- RETSAT (retinol saturase)
- MINK1 (misshapen like kinase 1)
